Organism: Lactiplantibacillus plantarum (strain ATCC BAA-793 / NCIMB 8826 / WCFS1) (Lactobacillus plantarum)

Sub-pathway: S-adenosyl-L-methionine from L-methionine
Step 1 of 1: S-adenosylmethionine synthase, gene metK (lp_1301), UniProt Q88XB8, EC 2.5.1.6
  L-methionine + ATP + H2O = S-adenosyl-L-methionine + phosphate + diphosphate [RHEA:21080]
  Cofactors: Mg(2+), K(+)
  Location: Cytoplasm
  Function: Catalyzes the formation of S-adenosylmethionine (AdoMet) from methionine and ATP. The overall synthetic reaction is composed of two sequential steps, AdoMet formation and the subsequent tripolyphosphate hydrolysis which occurs prior to release of AdoMet from the enzyme.
  Evidence for the pathway: by sequence model

Pathway: S-adenosyl-L-methionine biosynthesis (amino-acid biosynthesis) in Lactiplantibacillus plantarum (strain ATCC BAA-793 / NCIMB 8826 / WCFS1) (Lactobacillus plantarum).
